Pathway figure: Canonical enzymatic pathways for endogenous hydrogen sulfide (H2S) production in mammals
Paper: Black gas, bright future: H2S based therapeutics for neurodegenerative disorders. Jordan L. Morris, et al. Neurotherapeutics. 2025 Oct;22(6). PMC12664565, F1

Caption: Canonical enzymatic pathways for endogenous hydrogen sulfide (H2S) production in mammals. The transsulfuration pathway involves the conversion of l-methionine to l-homocysteine via methionine recycling pathway and subsequently to l-cystathionine and l-cysteine via the enzymes cystathionine β-synthase (CBS) and cystathionine γ-lyase (CSE). l-cysteine serves as a substrate for both CBS and CSE, contributing directly to H2S generation. The alternative pathway involving cysteine aminotransferase (CAT) and 3-mercaptopyruvate sulfurtransferase (3-MST) utilizes l-cysteine or d-cysteine (following deamination by d-amino acid oxidase, DAO) to produce 3-mercaptopyruvate, a key intermediate for mitochondrial H2S production. The diagram illustrates the interconnected routes of transsulfuration and the contribution of each enzymatic step to H2S biosynthesis, emphasizing the roles of CBS, CSE, CAT, 3-MST, and DAO
